Relations of Homo sapiens GALK1 in Comparative Toxicogenomics Database, through Pathway Commons
Gene-to-gene relations here were derived automatically, often by joining two papers through a shared chemical. They need not mean that one gene acts on the other.

GALK1 controls consumption of Galactose [PMID 20696150].
GALK1 controls production of galactose-1-phosphate [PMID 20696150].
GALK1 has its expression controlled by PPARA [PMID 19710929]; TGFB1 [PMID 30165855].
GALK1 has its state changed by ABCC1 [PMID 12018890, 23052202, 26598702]; AQP9 [PMID 15336539, 16968895, 19100828, 23563754, 25953102, 26598702]; CSF3 [PMID 22940758, 26598702]; SLC2A1 [PMID 17064664, 26598702].
GALK1 is affected by 17beta-estradiol [PMID 30165855]; 4,4'-sulfonyldiphenol [PMID 31601247]; Arsenic [PMID 25304211]; Arsenic Trioxide [PMID 19364129, 26598702]; Copper [PMID 20971185]; N-methyl-4-phenylpyridinium [PMID 24810058]; acrylamide [PMID 32763439]; aflatoxin B1 [PMID 20106945]; all-trans-retinoic acid [PMID 33167477]; aristolochic acid A [PMID 33212167]; benzo[a]pyrene [PMID 20106945, 30157460, 32234424]; bis(2-chloroethyl) sulfide [PMID 25102026]; bisphenol A [PMID 21786754, 30903817, 31601247, 37567409]; butanal [PMID 26079696]; cadmium dichloride [PMID 24527689]; cisplatin [PMID 27392435]; cobalt dichloride [PMID 19320972]; copper(II) sulfate [PMID 19549813]; cyclosporin A [PMID 20106945, 25562108]; diazinon [PMID 22964155]; dicrotophos [PMID 28302478]; doxorubicin [PMID 29803840]; entinostat [PMID 27188386]; enzyme inhibitor; ivermectin [PMID 32959892].
GALK1 is affected by phenobarbital [PMID 19159669]; pirinixic acid [PMID 19710929]; tetrahydropalmatine [PMID 20109541]; urethane [PMID 28818685]; valproic acid [PMID 29154799].